L-Glucose (cpd24421) in ModelSEED biochemistry

formula C6H12O6, charge 0, mass 180.0; SMILES OC[C@@H]1O[C@@H](O)[C@@H](O)[C@H](O)[C@H]1O; InChIKey WQZGKKKJIJFFOK-MDMQIMBFSA-N

Synonyms: L-glucopyranose; alpha-L-glucopyranose; alpha-L-glucose

MetaCyc CPD-3607

Formed in:
- H2O [inside] + ATP [inside] + L-Glucose [outside] => ADP [inside] + Phosphate [inside] + H+ [inside] + L-Glucose [inside] (rxn18420, EC 3.6.3.17)
- L-Glucose [outside] <=> L-Glucose [inside] (rxn29411)
- H+ [outside] + L-Glucose [outside] <=> H+ [inside] + L-Glucose [inside] (rxn29581)
Consumed in:
- NAD + L-Glucose <=> NADH + H+ + L-glucono-1,5-lactone (rxn48240)